Reaction: 2 oxidized [2Fe-2S]-[ferredoxin] + isopentenyl diphosphate + H2O = 2 reduced [2Fe-2S]-[ferredoxin] + (2E)-4-hydroxy-3-methylbut-2-enyl diphosphate
Not balanced or not checked.

The same reaction in each source database:
- Rhea: isopentenyl diphosphate + 2 oxidized [2Fe-2S]-[ferredoxin] + H2O = (2E)-4-hydroxy-3-methylbut-2-enyl diphosphate + 2 reduced [2Fe-2S]-[ferredoxin] + 2 H(+)

Names: 4-hydroxy-3-methylbut-2-enyl diphosphate reductase
EC numbers: 1.17.7.4 (4-hydroxy-3-methylbut-2-enyl diphosphate reductase)
Source identifiers: Rhea 24488
MetaNetX MNXR166356
